Compound: Iridomyrmecin
KEGG compound C09786

Properties:
Formula: C10H16O2
Exact mass: 168.1150
Mol weight: 168.23

Classification:
Phytochemical compounds > Terpenoids > Monoterpenoids (C10) > Iridoids

Cross-references:
CAS: 485-43-8
PubChem: 11974
ChEBI: 5967
KNApSAcK: C00003086
J-GLOBAL: J6.000C
